Organism: Homo sapiens
Source: miRTarBase
Content: experimentally tested microRNA to target interactions; genes are those of the organism named

Repressed targets with strong evidence (6):
- LIN7C (lin-7 cell polarity scaffold C): Luciferase reporter assay, Western blotting, qRT-PCR, in vitro cullelar assays (site CUGCAUUUUGUACUUUGAACACA); PMID 35761801
- STAT3 (signal transducer and activator of transcription 3): Luciferase reporter assay, Western blot; Luciferase reporter assay, qRT-PCR, Western blot; PMID 27977009, 27498908
- NR4A1 (nuclear receptor subfamily 4 group A member 1): Luciferase reporter assay, qRT-PCR, Western blot; PMID 26840408
- ACHE (acetylcholinesterase (Yt blood group)): Luciferase reporter assay, Western blot; PMID 27977009
- BECN1 (beclin 1): qRT-PCR, Western blot; PMID 27347320
- FOXQ1 (forkhead box Q1): Luciferase reporter assay, qRT-PCR, Western blot; PMID 25098939

Tested and not found to be a functional target (1):
- PARP1 (poly(ADP-ribose) polymerase 1): Luciferase reporter assay, qRT-PCR; PMID 36448327

Weak evidence from HITS-CLIP, PMID 19536157 (1):
- LMAN2L (lectin, mannose binding 2 like)

Weak evidence from HITS-CLIP, PMID 21572407 (3):
RPH3A SLCO4C1 TRIM13

Weak evidence from HITS-CLIP, PMID 23313552 (3):
- TXNRD1 (thioredoxin reductase 1)
- POTED (POTE ankyrin domain family member D)
- ZNF117 (zinc finger protein 117)

Weak evidence from HITS-CLIP, PMID 23824327 (13):
- ASTN2 (astrotactin 2)
- CDC73 (cell division cycle 73)
- VAC14 (VAC14 component of PIKFYVE complex)
- WDFY2 (WD repeat and FYVE domain containing 2)
- EN2 (engrailed homeobox 2)
- KIAA1586 (KIAA1586)
- SH3TC2 (SH3 domain and tetratricopeptide repeats 2)
- FAM89A (family with sequence similarity 89 member A)
- RSPH3 (radial spoke head 3)
- MPEG1 (macrophage expressed 1)
- SPATA21 (spermatogenesis associated 21)
- USP32 (ubiquitin specific peptidase 32)
- HAPSTR1 (HUWE1 associated protein modifying stress responses)

Weak evidence from HITS-CLIP, PMID 24906430 (1):
- NR2E1 (nuclear receptor subfamily 2 group E member 1)

Weak evidence from HITS-CLIP, PMID 27418678 (1):
- UBE2E3 (ubiquitin conjugating enzyme E2 E3)

Weak evidence from PAR-CLIP, PMID 20371350 (18):
- LRRC58 (leucine rich repeat containing 58)
- PLEKHA1 (pleckstrin homology domain containing A1)
- ZNF652 (zinc finger protein 652)
- CSTF2 (cleavage stimulation factor subunit 2)
- CELF2 (CUGBP Elav-like family member 2)
- MRPL35 (mitochondrial ribosomal protein L35)
- XIAP (X-linked inhibitor of apoptosis)
- ARF1 (ARF GTPase 1)
- LCOR (ligand dependent nuclear receptor corepressor)
- RBM41 (RNA binding motif protein 41)
- KRAS (KRas proto-oncogene, GTPase)
- THAP5 (THAP domain containing 5)
- MAP3K21 (mitogen-activated protein kinase kinase kinase 21)
- PAWR (pro-apoptotic WT1 regulator)
- PAGR1 (PAXIP1 associated glutamate rich protein 1)
- REV3L (REV3 like, DNA directed polymerase zeta catalytic subunit)
- YTHDF3 (YTH N6-methyladenosine RNA binding protein F3)
- ASB1 (ankyrin repeat and SOCS box containing 1)

Weak evidence from PAR-CLIP, PMID 21572407 (2):
- FOXG1 (forkhead box G1)
- SLC7A2 (solute carrier family 7 member 2)

Weak evidence from PAR-CLIP, PMID 22012620 (6):
C7orf33, CSGALNACT1, NELFE, PSAPL1, PSAT1, TRIM4

Weak evidence from PAR-CLIP, PMID 22100165 (2):
- RGS5 (regulator of G protein signaling 5)
- SDC3 (syndecan 3)

Weak evidence from PAR-CLIP, PMID 22291592 (2):
- CDH7 (cadherin 7)
- TOR1AIP2 (torsin 1A interacting protein 2)

Weak evidence from PAR-CLIP, PMID 23446348 (1):
NABP1

Weak evidence from PAR-CLIP, PMID 23592263 (11):
AZIN1, FXR2, HLA-DRA, MCFD2, MTMR4, SUCO, TAOK1, TSC22D3, VGLL4, VPS52, WEE1

Weak evidence from PAR-CLIP, PMID 26701625 (2):
- SLC25A22 (solute carrier family 25 member 22)
- MAOB (monoamine oxidase B)

microRNA: hsa-miR-124-5p
